Organism: Gallus gallus

Ligands in cell-cell communication lists:
- SEMA6D: listed by ConnectomeDB2025; PMID 14977921

Receptor: PLXNA4